Automatic matches of the figure's words to Homo sapiens gene names (unchecked): DDC, STAM, TEP1, MYD88, TRAF2

Caption: Components and targets of pro-phenol oxidase, Toll-Dorsal/Dif and JAK/STAT pathways. Genes whose expression is modulated by L. boulardi-17 infection (up- or downregulated) are shown. The Toll-Dorsal/Dif and JAK/STAT pathway components that were tested in genetic experiments () for their requirement for a robust encapsulation response are also shown (genetic evidence). Note: Figure modified from .
Paper: Virulence Factors and Strategies of Leptopilina spp.: Selective Responses in Drosophila Hosts. Mark J. Lee, et al. Adv Parasitol. ;70:123-145. PMC3363966, FIGURE 5.4
Pathway figure: Components and targets of pro-phenol oxidase, Toll-Dorsal/Dif and JAK/STAT pathways
